EC 1.14.14.179: brassinosteroid 6-oxygenase

Other names: brassinosteroid 6-oxidase; CYP85A1; CYP85A2
Class: Oxidoreductases (EC 1.-.-.-) > Acting on paired donors, with incorporation or reduction of molecular oxygen. The oxygen incorporated need not be derived from O2 (EC 1.14.-.-) > With reduced flavin or flavoprotein as one donor, and incorporation of one atom of oxygen (EC 1.14.14.-)
Reaction catalysed:
- 6-deoxocastasterone + 2 reduced [NADPH--hemoprotein reductase] + 2 O2 = castasterone + 2 oxidized [NADPH--hemoprotein reductase] + 3 H2O + 2 H(+)
Rhea reactions: 6-deoxocastasterone + 2 reduced [NADPH--hemoprotein reductase] + 2 O2 = castasterone + 2 oxidized [NADPH--hemoprotein reductase] + 3 H2O + 2 H(+) (RHEA:70031); 6-deoxotyphasterol + 2 reduced [NADPH--hemoprotein reductase] + 2 O2 = typhasterol + 2 oxidized [NADPH--hemoprotein reductase] + 3 H2O + 2 H(+) (RHEA:70035); 3-dehydro-6-deoxoteasterone + 2 reduced [NADPH--hemoprotein reductase] + 2 O2 = 3-dehydroteasterone + 2 oxidized [NADPH--hemoprotein reductase] + 3 H2O + 2 H(+) (RHEA:70039); 6-deoxoteasterone + 2 reduced [NADPH--hemoprotein reductase] + 2 O2 = teasterone + 2 oxidized [NADPH--hemoprotein reductase] + 3 H2O + 2 H(+) (RHEA:70043)
Comments:
- This cytochrome P450 (heme thiolate) plant enzyme catalyzes the C-6 hydoxylation of several brassinosteroid biosynthesis intermediates, and the further oxidation of the hydroxyl group to an oxo group.
- Substrates include 6-deoxocastasterone, 6-deoxotyphasterol, 3-dehydro-6-deoxoteasterone, and 6-deoxoteasterone.
- The CYP85A2 isozyme of Arabidopsis thaliana (but not the CYP85A1 isozyme) also catalyzes the activity of EC 1.14.14.180.
Cofactors recorded on its proteins: heme (3)
Pathways recorded on its proteins:
- Plant hormone biosynthesis; brassinosteroid biosynthesis (3)

Swiss-Prot proteins (3 in 2 organisms):
- Arabidopsis thaliana (Mouse-ear cress): CYP85A1 (Q9FMA5), CYP85A2 (Q940V4)
- Solanum lycopersicum (Tomato) (Lycopersicon esculentum): CYP85A3 (Q50LE0)
